L-methionine biosynthesis via de novo pathway in Aliivibrio fischeri (strain MJ11) (Vibrio fischeri)

Class: Amino-acid biosynthesis

Sub-pathway: L-methionine from L-homocysteine (MetE route)
Step 1 of 1: 5-methyltetrahydropteroyltriglutamate--homocysteine methyltransferase, gene metE (VFMJ11_1849), UniProt B5FFR4, EC 2.1.1.14
  5-methyltetrahydropteroyltri-L-glutamate + L-homocysteine = tetrahydropteroyltri-L-glutamate + L-methionine [RHEA:21196]
  Cofactors: Zn(2+)
  Function: Catalyzes the transfer of a methyl group from 5-methyltetrahydrofolate to homocysteine resulting in methionine formation.
  Evidence for the pathway: by sequence model

Sub-pathway: O-succinyl-L-homoserine from L-homoserine
Step 1 of 1: Homoserine O-succinyltransferase, gene metAS (VFMJ11_2169), UniProt B5FA49, EC 2.3.1.46
  L-homoserine + succinyl-CoA = O-succinyl-L-homoserine + CoA [RHEA:22008]
  Location: Cytoplasm
  Evidence for the pathway: by sequence model
